MNXR200020: phospholipid-hydroperoxide glutathione peroxidase

Reaction: glutathione disulfide (MNXM1371191) + (15R)-hydroxy-(5Z,8Z,11Z,13E)-eicosatetraenoate (MNXM734295) + H2O (WATER) = (15R)-hydroperoxy-(5Z,8Z,11Z,13E)-eicosatetraenoate (MNXM146465) + 2 glutathione (MNXM490899)
Mass and charge balanced.
Compounds:
- glutathione disulfide (MNXM1371191; chebi:58297), C20H30N6O12S2, charge -2, SMILES [NH3+][C@@H](CCC(=O)N[C@@H](CSSC[C@H](NC(=O)CC[C@H]([NH3+])C(=O)[O-])C(=O)NCC(=O)[O-])C(=O)NCC(=O)[O-])C(=O)[O-]
- (15R)-hydroxy-(5Z,8Z,11Z,13E)-eicosatetraenoate (MNXM734295; chebi:78837), C20H31O3, charge -1, SMILES CCCCC[C@@H](O)/C=C/C=C\C/C=C\C/C=C\CCCC(=O)[O-]
- H2O (WATER; mnx:WATER), H2O, charge 0, SMILES [H]O[H]
- (15R)-hydroperoxy-(5Z,8Z,11Z,13E)-eicosatetraenoate (MNXM146465; chebi:82626), C20H31O4, charge -1, SMILES CCCCC[C@H](/C=C/C=C\C/C=C\C/C=C\CCCC(=O)[O-])OO
- glutathione (MNXM490899; chebi:57925), C10H16N3O6S, charge -1, SMILES [NH3+][C@@H](CCC(=O)N[C@@H](CS)C(=O)NCC(=O)[O-])C(=O)[O-]
EC numbers: 1.11.1.12 (phospholipid-hydroperoxide glutathione peroxidase)

The same reaction in each source database:
- MetaCyc RXN-23395: (15R)-HpETE + 2 glutathione => 15(R)-HETE + glutathione disulfide + H2O
